Regulator: GK (glycerol kinase)
Species: Homo sapiens
Database: CollecTRI2
Regulator class: candidate transcription cofactor
Content: signed links from curated resources and from text mining of abstracts (ExTRI2); counts in brackets are statements of an increase or a decrease

Activated targets (1):
- GCG (glucagon): ExTRI2; PMID 16188913

Targets with no sign in the literature, given a positive sign by the database's default rules (1):
- HSPA1B (heat shock protein family A (Hsp70) member 1B): ExTRI2; PMID 10408010
